Candidate Homo sapiens genes, from OCR of the figure and alias matching: SMAD2, SMAD3, CTNNB1, SMAD4, TF

Caption: Mechanism underlying renal-protective effect of QYDP. QYDP inhibits Wnt/β-catenin signaling pathway and TGF-β/Smad signaling pathway to reduce renal fibrosis and proteinuria in diabetic rats.
Paper: Qishen Yiqi Dripping Pill Protects Against Diabetic Nephropathy by Inhibiting the Wnt/β-Catenin and Transforming Growth Factor-β/Smad Signaling Pathways in Rats. Qian Zhang, et al. Front Physiol. 2020;11:613324. PMC7933526, F10
Pathway figure: Mechanism underlying renal-protective effect of QYDP
